DNA polymerase kappa (gene POLK, UniProt Q9QUG2, HMDBP14198); also called DINB protein, DINP

Organism: Mus musculus
EC: 2.7.7.7
Specific function: DNA polymerase specifically involved in DNA repair. Plays an important role in translesion synthesis, where the normal high-fidelity DNA polymerases cannot proceed and DNA synthesis stalls (PubMed:12432099). Depending on the context, it inserts the correct base, but causes frequent base transitions, transversions and frameshifts. Lacks 3'-5' proofreading exonuclease activity. Forms a Schiff base with 5'-deoxyribose phosphate at abasic sites, but does not have lyase activity (By similarity).
Domains: IMS (PF00817), IMS_C (PF11799)

Reactions
Deoxynucleoside triphosphate + DNA(n) = Pyrophosphate + DNA(n + 1) (experimental data)

Pathways
Basal cell carcinoma (map05217); Breast cancer (map05224); Chronic myeloid leukemia (map05220); Colorectal cancer (map05210); Endometrial cancer (map05213); Epstein-Barr virus infection (map05169); Fanconi anemia pathway (map03460); Gastric cancer (map05226); Glioma (map05214); Hepatocellular carcinoma (map05225); Melanoma (map05218); Non-small cell lung cancer (map05223); Pancreatic cancer (map05212); Small cell lung cancer (map05222); Thyroid cancer (map05216); Transcriptional misregulation in cancer (map05202)

Associated metabolites
Schiff base

Gene Ontology
Biological process: error-prone translesion synthesis; cellular response to UV; nucleotide-excision repair, DNA gap filling; response to DNA damage stimulus; DNA replication; DNA repair
Cellular component: nuclear body; nucleoplasm; nucleus; site of DNA damage
Molecular function: DNA-directed DNA polymerase activity; damaged DNA binding; metal ion binding

References
PMID 15489334, PMID 10620008, PMID 10518552, PMID 14657033, PMID 12432099